AGPS (Alkyldihydroxyacetonephosphate synthase, peroxisomal, O00116), Homo sapiens

Lipid metabolism enzyme curated in SwissLipids (SLP:000000611). Curated reactions: 1.

- hexadecan-1-ol + 1-hexadecanoylglycerone 3-phosphate => hexadecanoate + H+ + 1-hexadecylglycerone 3-phosphate [RHEA:40660]